A KEGG ortholog group

This ortholog is selenoprotein W-related protein.
KEGG ortholog K07401

Genes in model organisms
* Homo sapiens (human): MIEN1
* Drosophila melanogaster (fruit fly): CG15456
* Pseudomonas aeruginosa PAO1: PA3338
